Cyanoamino acid metabolism (pathway)

ModelSEED model template for Gram-negative bacteria, version 7. Each reaction is followed by the functional roles that bring it into a model.

NADPH + O2 + L-Tyrosine => H2O + NADP + N-Hydroxy-L-tyrosine (rxn00523; conditional)
NADPH + O2 + H+ + N-Hydroxy-L-tyrosine => H2O + NADP + N,N-Dihydroxy-L-tyrosine (rxn03082; conditional)
H+ + N,N-Dihydroxy-L-tyrosine => H2O + CO2 + (Z)-4-Hydroxyphenylacetaldehyde-oxime (rxn04971; conditional)
NADPH + O2 + H+ + (Z)-4-Hydroxyphenylacetaldehyde-oxime => 2 H2O + NADP + (S)-4-Hydroxymandelonitrile (rxn03993; conditional)
(S)-4-Hydroxymandelonitrile <=> HCN + p-Hydroxybenzaldehyde (rxn01935; conditional)
Formamide <=> H2O + HCN (rxn01023; conditional)
L-Asparagine <=> H2O + L-3-Cyanoalanine (rxn00937; conditional)
2 H2O + L-3-Cyanoalanine <=> NH3 + L-Aspartate (rxn00343; conditional)
H2O + (R)-Prunasin <=> D-Glucose + Mandelonitrile (rxn01860; conditional)
Mandelonitrile <=> HCN + Benzaldehyde (rxn01296; conditional)
NH3 + Acetaldehyde + HCN <=> H2O + H+ + alpha-Aminopropiononitrile (rxn01024; gapfilling)
2 H2O + H+ + alpha-Aminopropiononitrile <=> NH3 + L-Alanine (rxn09519; gapfilling)
2 H2O + H+ + alpha-Aminopropiononitrile <=> NH3 + Alanine (rxn02525; conditional)
UDP + Linamarin <=> UDP-glucose + Acetone cyanhydrin (rxn02589; conditional)
Acetone cyanhydrin <=> HCN + Acetone (rxn01131; conditional)
NH3 + HCN + 4-Oxobutanoate <=> H2O + H+ + 4-Amino-4-cyanobutanoic acid (rxn01206; gapfilling)
2 H2O + H+ + 4-Amino-4-cyanobutanoic acid <=> NH3 + L-Glutamate (rxn01377; conditional)
L-Glutamate + L-3-Cyanoalanine <=> H2O + gamma-Glutamyl-beta-cyanoalanine (rxn02791; conditional)
  requires: Gamma-glutamyltranspeptidase (EC 2.3.2.2)
(Z)-Phenylacetaldehyde oxime <=> H2O + Benzyl cyanide (rxn07454; conditional)
D-Glucose + (R)-Prunasin <=> H2O + (R)-Amygdalin (rxn02139; conditional)
L-Cysteine + HCN <=> H+ + H2S + L-3-Cyanoalanine (rxn02516; conditional)
H+ + L-3-Cyanoalanine => CO2 + 3-Aminopropiononitrile (rxn04465; conditional)
L-Glutamate + 3-Aminopropiononitrile <=> H2O + gamma-Glutamyl-3-aminopropiononitrile (rxn14123; conditional)
UDP-glucose + (S)-4-Hydroxymandelonitrile <=> UDP + Dhurrin (rxn02991; conditional)